# T-box(Leu) regulon

Organism: Staphylococcus aureus subsp. aureus N315
Source: RegPrecise 3
Regulator type: RNA regulatory element
Size: 1 genes in 1 operons
Method: comparative genomics reconstruction; positions are relative to the first gene's start codon

Regulated operons:
Operon leuS
  Element: TTTAATTTCGTTTGG... at -222 (score 63.2)
  leuS (SA1579): Leucyl-tRNA synthetase (EC 6.1.1.4)

Biological process: Amino acid metabolism
Effector: Leu-tRNA
Regulator family: RF00230
Regulog: T-box(Leu) - Staphylococcaceae
